One subsystem of Taffi2014 - Extension of metabolic reconstruction of Pseudomonas putida KT2440 with aerobic pathway of PCBs degradation (BioModels MODEL1407250000), a genome-scale metabolic model of Pseudomonas putida: 6 reactions.

1. Nicotinic acid 6-Hydroxylase
   Nicotinate + 0.5 O2 => 6-Hydroxynicotinate  (cytoplasm)

2. 6-hydroxynicotinic acid monooxygenase, EC 1.14.13.114
   6-Hydroxynicotinate + 2 H+ + NADH + O2 => CO2 + 2,5-Dihydroxypyridine + H2O + NAD+  (cytoplasm)

3. 2,5-dihydroxypyridine dioxygenase., EC 1.13.11.9
   2,5-Dihydroxypyridine + O2 => H+ + N-Formyl maleamic acid  (cytoplasm)

4. N-Formyl maleate deformylase, EC 3.5.1.106
   H2O + N-Formyl maleamic acid => Formate + H+ + Maleamate  (cytoplasm)

5. Maleamic acid deamidase, EC 3.5.1.107
   H2O + Maleamate => H+ + Maleate + Ammonia  (cytoplasm)

6. Maleate cis-trans-isomerase, EC 5.2.1.1
   Maleate <=> Fumarate  (cytoplasm)

Subsystem: Nicotinic acid pathway